An enzyme

[Reaction]
* acetyl-CoA + propanoate = acetate + propanoyl-CoA

[Reactions in KEGG]
* Lactoyl-CoA + Propanoate <=> (S)-Lactate + Propanoyl-CoA (R01449)
* Lactoyl-CoA + Acetate <=> (S)-Lactate + Acetyl-CoA (R05508)
* Acetyl-CoA + Propanoate <=> Acetate + Propanoyl-CoA (R00928)

[Substrates]
* acetyl-CoA; propanoate

[Products]
* acetate; propanoyl-CoA

[Pathways]
* Pyruvate metabolism (map00620)
* Propanoate metabolism (map00640)
* Styrene degradation (map00643)
* Metabolic pathways (map01100)
* Microbial metabolism in diverse environments (map01120)

This enzyme is propionate CoA-transferase.
EC 2.8.3.1
Class: Transferases > Transferring sulfur-containing groups > CoA-transferases
Systematic name: acetyl-CoA:propanoate CoA-transferase
Also called: propionate coenzyme A-transferase; propionate-CoA:lactoyl-CoA transferase; propionyl CoA:acetate CoA transferase; propionyl-CoA transferase

[Comment]
* Butanoate and lactate can also act as acceptors.

[Orthologs]
* propionate CoA-transferase (pct, K01026)

[History]
* EC 2.8.3.1 created 1961

[References]
* Stadtman ER. Acyl-coenzyme A synthesis by phosphotransacetylase and coenzyme A transphorase. Fed Proc 11:291 (1952)
